Kinetic measurements of one enzymatic reaction
Arabidopsis thaliana: peptide deformylase (EC 3.5.1.88), PDF1B (Q9FUZ2). Source: Insights into the substrate specificity of plant peptide deformylase, an essential enzyme with potential for the development of novel biotechnology applications in agriculture (PMID 18412546).
  forward direction; tissue leaf; recombinant; pH 7, 23 °C; Km(N-Formyl-Met-Thr-Ala) 0.0092 ± 0.0008 M, concentration(N-Formyl-Met-Thr-Ala) 0.001 to 0.0075 M, kcat 88.5 ± 4.7 s^-1, kcat/Km(N-Formyl-Met-Thr-Ala) 9600 M^-1 s^-1
  forward direction; tissue leaf

Reaction: H2O + N-Formyl-Met-Thr-Ala <-> Formate + Met-Thr-Ala (SABIO-RK)
MetaNetX Reaction: MNXR131196